Hydrogen sulfide biosynthesis in Desulforudis audaxviator (strain MP104C)

Class: Sulfur metabolism

Sub-pathway: sulfite from sulfate
Step 1 of 3: Sulfate adenylyltransferase, gene sat (Daud_1076), UniProt B1I3M7, EC 2.7.7.4
  sulfate + ATP + H(+) = adenosine 5'-phosphosulfate + diphosphate [RHEA:18133]
  Evidence for the pathway: by sequence model
